Graphical summary of the Ingenuity Pathway Analysis (IPA) core analysis of differentially expressed genes (|fold change| > 2, p value < 0
Tumor–Immune Cell Crosstalk Drives Immune Cell Reprogramming Towards a Pro-Tumor Proliferative State Involving STAT3 Activation. Karen Norek, et al. Cancers (Basel). 2026 Jan;18(1). PMC12784678, F4

Graphical summary of the Ingenuity Pathway Analysis (IPA) core analysis of differentially expressed genes (|fold change| > 2, p value < 0.05) in THP1 cells after 24 h direct exposure to MDA-MB-231. Orange = activation, blue = inhibition. Solid lines indicate direct and dotted lines indicate indirect interactions

Text mining of the figure suggests these Homo sapiens genes: RIPK1, SMARCA4, NPM1, CD28, TEAD2, TEAD3, BMP4, VEGFA, NFKB2, TEAD4, MRTFB, CSF2, CCN2, STAT3
